T
Organism: Homo sapiens
Source: CancerGeneCensus, mutation type

Members (317):
1. ABI1, ABL2, ACKR3, ACSL3, ACSL6, AFDN, AFF1, AFF3, AFF4, AKAP9, ALDH2, ARHGEF12, ARNT, ASPSCR1, ATF1, ATIC, BCL10, BCL11A, BCL11B, BCL2, BCL3, BCL7A, BCL9, BCR, BRD3, BRD4, BTG1, CAMTA1, CANT1, CARS1, CBFA2T3, CBFB, CCDC6, CCNB1IP1, CCND1, CCND2, CCND3, CD274, CD74, CDH11, CDK6, CDX2, CEP43, CEP89, CHCHD7, CHIC2, CHST11, CIITA, CLIP1, CLP1
2. CLTC, CLTCL1, CNBP, CNTRL, COL1A1, COL2A1, COL3A1, COX6C, CREB1, CREB3L1, CREB3L2, CRTC1, CRTC3, DCTN1, DDIT3, DDX10, DDX5, DDX6, DEK, DNAJB1, EBF1, EIF3E, EIF4A2, ELF4, ELK4, ELL, ELN, EML4, EPS15, ERC1, ETV1, ETV4, ETV5, ETV6, EWSR1, EZR, FAM131B, FCGR2B, FCRL4, FEV, FGFR1, FHIT, FIP1L1, FLI1, FNBP1, FOXO1, FOXO3, FOXO4, FOXP1, FOXR1
3. FSTL3, FUS, GAS7, GMPS, GOLGA5, GOPC, GPHN, H4C4, HERPUD1, HEY1, HIP1, HLA-A, HLF, HMGA1, HMGA2, HMGN2P46, HNRNPA2B1, HOOK3, HOXA11, HOXA13, HOXA9, HOXC11, HOXC13, HOXD11, HOXD13, HSP90AA1, HSP90AB1, IL2, IL21R, IRF4, ITK, JAZF1, KAT6B, KDM5A, KDSR, KIAA1549, KIF5B, KLK2, KNL1, KTN1, LASP1, LCK, LCP1, LHFPL6, LIFR, LMNA, LMO2, LPP, LRIG3, LSM14A
4. LYL1, MAF, MAFB, MALT1, MAML2, MDS2, MECOM, MLF1, MLLT1, MLLT10, MLLT11, MLLT3, MLLT6, MN1, MNX1, MRTFA, MSI2, MSN, MTCP1, MUC1, MYB, MYH11, MYH9, MYO5A, NAB2, NACA, NCKIPSD, NCOA1, NCOA2, NCOA4, NDRG1, NFATC2, NFIB, NFKB2, NIN, NONO, NR4A3, NRG1, NSD1, NSD2, NTRK3, NUMA1, NUP214, NUP98, NUTM1, NUTM2B, NUTM2D, OLIG2, OMD, P2RY8
5. PAFAH1B2, PATZ1, PAX3, PAX7, PAX8, PBX1, PCM1, PDCD1LG2, PDE4DIP, PDGFB, PDGFRB, PER1, PICALM, PIERCE2, PLAG1, PLEC, PML, POU2AF1, POU5F1, PPARG, PPFIBP1, PRCC, PRDM16, PRKD1, PRRX1, PSIP1, PTPRK, PWWP2A, RABEP1, RAD51, RAD51B, RALGDS, RANBP2, RAP1GDS1, RARA, RBM15, RHOH, RMI2, RNF213, ROS1, RPL22, RPN1, RSPO2, RSPO3, RUNX1, RUNX1T1, S100A7, SDC4, SEPTIN5, SEPTIN6
6. SEPTIN9, SET, SFPQ, SH3GL1, SHTN1, SLC34A2, SLC45A3, SND1, SNX29, SPECC1, SRGAP3, SRSF3, SS18, SS18L1, SSX1, SSX2, SSX4, STAT6, STIL, STRN, SUZ12, SYK, TAF15, TAL1, TAL2, TCEA1, TCF12, TCF3, TCF7L2, TCL1A, TEC, TET1, TFE3, TFEB, TFG, TFPT, TFRC, THRAP3, TLX1, TLX3, TMPRSS2, TNFRSF17, TNRC18, TOP1, TPM3, TPM4, TPR, TRA, TRB, TRIM24
7. TRIM27, TRIM33, TRIP11, USP6, USP9X, VAV1, VTI1A, WDCP, WIF1, WWTR1, YWHAE, ZBTB16, ZCCHC8, ZMYM2, ZNF331, ZNF384, ZNF521